GNB3: pathway-derived functional interactions
Reactome functional interaction network. Organism: Homo sapiens.

- GNB3 acts on [catalysis] ADCY2, ADCY5, ADCY6, GRK2, GRK3.
- GNB3 acts on and is acted on by [activation, catalysis] GCG.
- GNB3 is acted on by [catalysis] GCGR, GRK5.
- GNB3 is functionally linked, without direction, to [same complex, shared input] CCL18, CCL20, CCL21, CCL26, CCL27, CCT2, CCT3, CCT4, CCT5, CCT6A, CCT7, CCT8, CX3CL1, GNA11, GNA14, GNA15, GNAI1, GNAI2, GNAI3, GNAQ, GNAT2, GNG2, PDCL, PIK3R5, PLCB2, TCP1.
- GNB3 is functionally linked, without direction, to [same complex] C5AR1, CCR1, CCR10, CCR4, CCR6, CCR7, CCR8, CXCR2, CXCR4, CXCR6, GNAS, GNAT3, GNG10, GNG11, GNG12, GNG13, GNG3, GNG4, GNG5, GNG7, GNG8, GNGT2, PTGER1, TAS1R1, TAS1R2, TAS1R3, TAS2R1, TAS2R10, TAS2R13, TAS2R14, TAS2R16, TAS2R20, TAS2R3, TAS2R30, TAS2R31, TAS2R38, TAS2R39, TAS2R4, TAS2R40, TAS2R41, TAS2R43, TAS2R46, TAS2R5, TAS2R50, TAS2R7, TAS2R8.
- GNB3 is functionally linked, without direction, to [same reaction] FFAR1, FFAR4, GPR119, GRP, LEP.